Triple jeopardy in ageing: COVID-19, co-morbidities and inflamm-ageing
Triple jeopardy in ageing: COVID-19, co-morbidities and inflamm-ageing. Irene Maeve Rea, et al. Ageing Res Rev. 2022 Jan;73:101494-101494. PMC8530779, F10

Controlling Inflamm-ageing: a possible treatment approach for COVID-19 in older people. Multiple age-related diseases occur with increasing age. (A) Inflamm-ageing contributes to many age-related diseases for example, atherosclerosis, rheumatoid arthritis, diabetes and Alzheimer’s Disease, and is associated with poor health status. (B) Several potential mechanisms that might contribute to inflamm-ageing include genetic susceptibility, central obesity, reduced autophagy, mitochondrial dysfunction, cellular senescence and SASP, inflammasome NLRP3 activation, changes to microbiota, oxidative stress, DNA damage. (C) The signalling pathways that link age-related diseases and inflamm-ageing join a common downstream signalling pathway causing NF-κB to translocate into the nucleus and resulting in activation of a low grade pro-inflammatory cytokine-related, sterile inflammation. (D) Researchers are developing re-purposed drugs and new molecules to improve understanding of the cellular pathways involved in inflamm-ageing. Evidence is becoming available as to how conventional drugs such as metformin used in diabetes and behaviour changes such as exercise, diet or episodic fasting, together with monoclonal antibodies, can be shown to reduce inflamm-ageing and improve disease management. OP, osteoporosis, RA, rheumatoid arthritis, PD, Parkinsons Disease, Alz, Alzheimers Disease, HT, hypertension, CVD, cardiovascular disease, HF, heart failure, AMD, age-related macular degeneration, HDACs, histone deacetylases, B-surgery, bariatric surgery.
